Organism: Homo sapiens
Source: UniProt keyword, keyword

Members (180):
1. AASS, AKR1A1, AKR1B1, AKR1B10, AKR1B15, AKR1C1, AKR1C2, AKR1C3, AKR1C4, AKR1C8, AKR1D1, AKR1E2, AKR7A2, AKR7A3, AKR7L, ALDH18A1, ALDH1L1, ALDH1L2, ALDH3A1, ART1, ART3, ART4, ART5, BLVRA, BLVRB, CAT, CBR1, CBR3, CBR4, CD38, CRYM, CRYZ, CRYZL1, CYBA, CYBB, CYP2A6, CYP2B6, CYP2C19, CYP2E1, CYP4A11, CYP4A22, CYP4F11, CYP4V2, DCXR, DECR1, DECR2, DHCR24, DHCR7, DHDH, DHFR
2. DHFR2, DHRS11, DHRS12, DHRS13, DHRS3, DHRS4, DHRS4L1, DHRS4L2, DHRS7, DHRS7B, DHRS7C, DHRS9, DHRSX, DPYD, DUOX1, DUOX2, DUS1L, DUS2, DUS3L, FAR1, FAR2, FASN, FDFT1, FDXR, FMO1, FMO2, FMO3, FMO4, FMO5, FMO6P, G6PD, GFUS, GLUD1, GLUD2, GMDS, GMPR, GMPR2, GRHPR, GSR, H6PD, HMGCR, HSD11B1, HSD11B1L, HSD17B1, HSD17B11, HSD17B12, HSD17B3, HSD17B7, HSD3B1, HSDL1
3. HSDL2, HTATIP2, IDH1, IDH2, IYD, KCNAB1, KCNAB2, KCNAB3, KDSR, KIAA1191, KMO, MAT2B, ME1, ME3, MECR, MICAL1, MICAL2, MICAL3, MMACHC, MTHFD1, MTHFD2, MTHFR, MTRR, NADK, NADK2, NAXD, NAXE, NDOR1, NMRAL1, NNT, NOS1, NOS2, NOS3, NOX1, NOX4, NOX5, NQO1, NUDT12, NUDT13, OSGIN1, OSGIN2, PECR, PGD, POR, PRXL2B, PTGR1, PTGR2, PTGR3, PYCR1, PYCR2
4. PYCR3, PYROXD1, QDPR, RDH10, RDH11, RDH12, RDH13, RDH14, RDH8, RETSAT, RNLS, RTN4IP1, SDR16C5, SDR39U1, SDR9C7, SELENOT, SPR, SRD5A1, SRD5A2, SRD5A3, STEAP2, STEAP3, STEAP4, TECR, TM7SF2, TP53I3, TXNRD1, TXNRD2, TXNRD3, WWOX

Category: NADP